Tyrosine, Tryptophan, and Phenylalanine Metabolism in Shigella boydii Sb227
Subsystem of iSBO_1134, a genome-scale metabolic model of Shigella boydii Sb227. It holds 20 reactions and 21 genes.

- D-Erythrose 4-phosphate + H2O + Phosphoenolpyruvate -> 2-Dehydro-3-deoxy-D-arabino-heptonate 7-phosphate + Phosphate in the cytosol. 3-deoxy-D-arabino-heptulosonate 7-phosphate synthetase (EC 2.5.1.54), encoded by aroF or aroG or aroH.
- 2-Dehydro-3-deoxy-D-arabino-heptonate 7-phosphate -> 3-Dehydroquinate + Phosphate in the cytosol. 3-dehydroquinate synthase (EC 4.2.3.4), encoded by aroB.
- 3-Dehydroquinate -> 3-Dehydroshikimate + H2O in the cytosol. 3-dehydroquinate dehydratase, irreversible (EC 4.2.1.10), encoded by aroD.
- 3-Dehydroshikimate + H+ + NADPH <-> NADP+ + Shikimate in the cytosol. Shikimate dehydrogenase (EC 1.1.1.25, 1.1.1.282), encoded by aroE.
- ATP + Shikimate -> ADP + H+ + Shikimate 5-phosphate in the cytosol. Shikimate kinase (EC 2.7.1.71), encoded by aroK or aroL.
- Phosphoenolpyruvate + Shikimate 5-phosphate <-> 5-O-(1-Carboxyvinyl)-3-phosphoshikimate + Phosphate in the cytosol. 3-phosphoshikimate 1-carboxyvinyltransferase (EC 2.5.1.19), encoded by aroA.
- 5-O-(1-Carboxyvinyl)-3-phosphoshikimate -> Chorismate + Phosphate in the cytosol. Chorismate synthase (EC 4.2.3.5), encoded by aroC.
- Chorismate + L-Glutamine -> Anthranilate + L-Glutamate + H+ + Pyruvate in the cytosol. Anthranilate synthase (EC 4.1.3.27), encoded by trpD and trpE.
- Anthranilate + 5-Phospho-alpha-D-ribose 1-diphosphate -> Diphosphate + N-(5-Phospho-D-ribosyl)anthranilate in the cytosol. Anthranilate phosphoribosyltransferase (EC 2.4.2.18), encoded by trpD.
- N-(5-Phospho-D-ribosyl)anthranilate -> 1-(2-Carboxyphenylamino)-1-deoxy-D-ribulose 5-phosphate in the cytosol. Phosphoribosylanthranilate isomerase (irreversible) (EC 5.3.1.24), encoded by trpC.
- 1-(2-Carboxyphenylamino)-1-deoxy-D-ribulose 5-phosphate + H+ -> C'-(3-Indolyl)-glycerol 3-phosphate + CO2 + H2O in the cytosol. Indole-3-glycerol-phosphate synthase (EC 4.1.1.48), encoded by trpC.
- C'-(3-Indolyl)-glycerol 3-phosphate + L-Serine -> Glyceraldehyde 3-phosphate + H2O + L-Tryptophan in the cytosol. Tryptophan synthase (indoleglycerol phosphate) (EC 4.2.1.20), encoded by trpA and trpB.
- C'-(3-Indolyl)-glycerol 3-phosphate -> Glyceraldehyde 3-phosphate + Indole in the cytosol. Tryptophan synthase (indoleglycerol phosphate) (EC 4.1.2.8, 4.2.1.20), encoded by trpA and trpB.
- Indole + L-Serine -> H2O + L-Tryptophan in the cytosol. Tryptophan synthase (indole) (EC 4.2.1.122, 4.2.1.20), encoded by trpA and trpB.
- 2-Oxoglutarate + L-Phenylalanine <-> L-Glutamate + Phenylpyruvate in the cytosol. Phenylalanine transaminase (EC 2.6.1.57, 2.6.1.5, 2.6.1.9, 2.6.1.1), encoded by tyrB or aspC or ilvE.
- 2-Oxoglutarate + L-Tyrosine <-> 3-(4-Hydroxyphenyl)pyruvate + L-Glutamate in the cytosol. Tyrosine transaminase (EC 2.6.1.57, 2.6.1.5, 2.6.1.9, 2.6.1.1), encoded by tyrB or aspC.
- Chorismate -> Prephenate in the cytosol. Chorismate mutase (EC 5.4.99.5), encoded by pheA or tyrA.
- NAD+ + Prephenate -> 3-(4-Hydroxyphenyl)pyruvate + CO2 + NADH in the cytosol. Prephenate dehydrogenase (EC 1.3.1.12), encoded by tyrA.
- H+ + Prephenate -> CO2 + H2O + Phenylpyruvate in the cytosol. Prephenate dehydratase (EC 4.2.1.91, 4.2.1.51), encoded by pheA.
- H2O + Phosphotyrosine -> Phosphate + L-Tyrosine in the periplasm. Phospho-L-tyrosine phosphatase (periplasmic), encoded by aphA.